7,9-dihydro-1H-purine-2,6,8(3H)-trione (Homo sapiens): relations recorded in Recon X
These relations were computed from reaction records, so a cited paper may support only one of the underlying steps.

7,9-dihydro-1H-purine-2,6,8(3H)-trione is produced from 9H-xanthine [PMID 1643670, 8343533, 8670112, 11246119, 12632927, 12637268 and 5 more]; L-ascorbate [PMID 8325534]; alloxan [PMID 10600166]; urate radical [PMID 8325534]; urea [PMID 10600166].
7,9-dihydro-1H-purine-2,6,8(3H)-trione is used to produce 9H-xanthine [PMID 1643670, 8343533, 11246119, 12632927, 16087479, 16756494 and 1 more]; L-ascorbate [PMID 8325534]; alloxan [PMID 10600166]; urate radical [PMID 8325534]; urea [PMID 10600166].
7,9-dihydro-1H-purine-2,6,8(3H)-trione reacts with hydrogen peroxide [PMID 1643670, 8343533, 10600166, 16087479, 16756494, 18600557]; monodehydro-L-ascorbate(1-) [PMID 8325534].